Malignant migrating partial seizures in infancy
KEGG disease H01815
Category: Nervous system disease

Malignant migrating partial seizures in infancy (MMPSI) are rare, severe early infantile onset epileptic encephalopathy. The common clinical features are seizure onset within the first 6 months of life, occurrence of migrating polymorphic focal seizures, and progressive deterioration of psychomotor development. Seizures in MMPSI are refractory to conventional treatment with anti-epileptic drugs (AEDs). Early and multiple video/EEG recordings are critical to detect the characteristic multifocal and asynchronous long lasting ictal discharges and are essential for MMPSI diagnosis. MMPSI is a genetically heterogeneous disorder with few known etiologies. Recently, mutations of several genes have been reported in sporadic cases of MMPSI.

Genes:
- PLCB1 (phospholipase C beta 1)
- TBC1D24 (TBC1 domain family member 24)
- KCNT1 (potassium sodium-activated channel subfamily T member 1)
- SLC12A5 (solute carrier family 12 member 5)
- SCN1A (sodium voltage-gated channel alpha subunit 1)

Parent group:
- Early infantile epileptic encephalopathy
- Symptomatic generalized epilepsies

Classification:
- Human diseases in ICD-11 classification > 08 Diseases of the nervous system > Epilepsy or seizures > 8A61  Genetic or presumed genetic syndromes primarily expressed as epilepsy

Cross-references:
- ICD-11: 8A61.12
- OMIM: 613722 614959 615338 616645 619317

References:
- Poduri A et al. Homozygous PLCB1 deletion associated with malignant migrating partial seizures in infancy. Epilepsia 53:e146-50 (2012) PMID:22690784 [PLCB1]
- Barcia G et al. De novo gain-of-function KCNT1 channel mutations cause malignant migrating partial seizures of infancy. Nat Genet 44:1255-9 (2012) PMID:23086397 [KCNT1]
- Milh M et al. Novel compound heterozygous mutations in TBC1D24 cause familial malignant migrating partial seizures of infancy. Hum Mutat 34:869-72 (2013) PMID:23526554 [TBC1D24]
- Stodberg T et al. Mutations in SLC12A5 in epilepsy of infancy with migrating focal seizures. Nat Commun 6:8038 (2015) PMID:26333769 [SLC12A5]
- Ohashi T et al. Infantile epileptic encephalopathy with a hyperkinetic movement disorder and hand stereotypies associated with a novel SCN1A mutation. Epileptic Disord 16:208-12 (2014) PMID:24776920 [SCN1A]
